Pathway: KDO(2)-lipid A biosynthesis
Organism: Escherichia coli O157:H7

Class: Glycolipid biosynthesis

Sub-pathway: KDO(2)-lipid A from CMP-3-deoxy-D-manno-octulosonate and lipid IV(A)
Step 1 of 4: 3-deoxy-D-manno-octulosonic acid transferase, gene waaA (Z5057), UniProt P0AC77, EC 2.4.99.12, 2.4.99.13
  lipid IVA (E. coli) + CMP-3-deoxy-beta-D-manno-octulosonate = alpha-Kdo-(2->6)-lipid IVA (E. coli) + CMP + H(+) [RHEA:28066]
  alpha-Kdo-(2->6)-lipid IVA (E. coli) + CMP-3-deoxy-beta-D-manno-octulosonate = alpha-Kdo-(2->4)-alpha-Kdo-(2->6)-lipid IVA (E. coli) + CMP + H(+) [RHEA:28062]
  Location: Cell inner membrane; Single-pass membrane protein; Cytoplasmic side
Step 2 of 4: 3-deoxy-D-manno-octulosonic acid transferase, gene waaA (Z5057), UniProt P0AC77, EC 2.4.99.12, 2.4.99.13
  lipid IVA (E. coli) + CMP-3-deoxy-beta-D-manno-octulosonate = alpha-Kdo-(2->6)-lipid IVA (E. coli) + CMP + H(+) [RHEA:28066]
  alpha-Kdo-(2->6)-lipid IVA (E. coli) + CMP-3-deoxy-beta-D-manno-octulosonate = alpha-Kdo-(2->4)-alpha-Kdo-(2->6)-lipid IVA (E. coli) + CMP + H(+) [RHEA:28062]
  Location: Cell inner membrane; Single-pass membrane protein; Cytoplasmic side
  Function: Involved in lipopolysaccharide (LPS) biosynthesis. Catalyzes the transfer of two 3-deoxy-D-manno-octulosonate (Kdo) residues from CMP-Kdo to lipid IV(A), the tetraacyldisaccharide-1,4'-bisphosphate precursor of lipid A.
Step 3 of 4: Lipid A biosynthesis lauroyltransferase, gene lpxL (Z1690), UniProt P0ACV1, EC 2.3.1.241
  dodecanoyl-[ACP] + alpha-Kdo-(2->4)-alpha-Kdo-(2->6)-lipid IVA (E. coli) = alpha-Kdo-(2->4)-alpha-Kdo-(2->6)-(dodecanoyl)-lipid IVA (E. coli) + holo-[ACP] [RHEA:28442]
  Location: Cell inner membrane; Single-pass membrane protein
  Function: Catalyzes the transfer of laurate from lauroyl-[acyl-carrier-protein] (ACP) to Kdo(2)-lipid IV(A) to form Kdo(2)-(lauroyl)-lipid IV(A).
  Evidence for the pathway: by sequence model
